Pathway figure: Genome-wide RNAi screen for regulators of UPRmt in Caenorhabditis elegans mutants with defects in mitochondrial fusion
Paper: Genome-wide RNAi screen for regulators of UPRmt in Caenorhabditis elegans mutants with defects in mitochondrial fusion. Simon Haeussler, et al. G3 (Bethesda). 2021 Jul;11(7):jkab095. PMC8495942, F5
Text mining of the figure suggests these Caenorhabditis elegans genes: cdgs-1, efr-3, ppk-1, itr-1

Caption: Candidate genes with roles in IP3signaling. We identified four genes in our dataset that either play a direct role in the IP3signaling pathway or are crucial for the synthesis of phosphatidylinositol-4,5-biphosphate [PI(4,5)P2]. The IP3 receptor has previously been identified (). Suppressors are shown in yellow boxes, enhancers in green boxes. PA, phosphatidic acid; CDP-DAG, cytidine biphosphate-diacylglycerol; PI, phosphatidylinositol; PI(4), P phosphatidylinositol-4-phosphate; IP3, inositol triphosphate; ER, endoplasmic reticulum; GPCR, G-protein coupled receptor.
